Organism: Saccharomyces cerevisiae S288C
Source: YMDB

Reactions of these enzymes among the pathway's metabolites
1. Se-Methylselenocysteine + water => methylselenol + Ammonia + Pyruvic acid; enzyme: Cystathionine gamma-lyase (CYS3)
2. NADPH + hydron + Methylselenic acid => methylselenol + NADP + water; enzyme: Thioredoxin reductase 1 (TRR1), Thioredoxin reductase 2, mitochondrial (TRR2)
3. Selenomethionine + water => methylselenol + Ammonia + 2-Ketobutyric acid; enzyme: Cystathionine gamma-lyase (CYS3)
4. Selenocystathionine + O-succinyl-L-homoserine <=> Selenocysteine + Succinic acid; enzyme: Cystathionine gamma-synthase (STR2)
5. Selenocysteine + Acetylhomoserine <=> Selenocystathionine + Acetic acid; enzyme: Cystathionine gamma-synthase (STR2)
6. Selenocystathionine + water => Selenohomocysteine + Ammonia + Pyruvic acid; enzyme: Cystathionine beta-lyase (STR3), Putative cystathionine beta-lyase (IRC7)
7. Selenohomocysteine + 5-Methyltetrahydropteroyltri-L-glutamate <=> Selenomethionine + Tetrahydropteroyltri-L-glutamate; enzyme: 5-methyltetrahydropteroyltriglutamate--homocysteine methyltransferase (MET6)

Proteins
Sulfate adenylyltransferase (MET3, YJR010W, P08536); Putative cysteine synthase (MCY1, YGR012W, P53206); Putative cystathionine gamma-synthase YML082W (YML082W, Q04533); Cystathionine gamma-lyase (CYS3, YAL012W, P31373); Putative cystathionine gamma-synthase YLL058W (HSU1, YLL058W, Q12198); Cystathionine gamma-synthase (STR2, YJR130C, P47164); Adenosylhomocysteinase (SAH1, YER043C, P39954); 5-methyltetrahydropteroyltriglutamate--homocysteine methyltransferase (MET6, YER091C, P05694); Cystathionine beta-lyase (STR3, YGL184C, P53101); Putative cystathionine beta-lyase (IRC7, YFR055W, P43623); Methionyl-tRNA synthetase, mitochondrial (MSM1, YGR171C, P22438); Methionyl-tRNA synthetase, cytoplasmic (MES1, YGR264C, P00958); S-adenosylmethionine synthase 1 (SAM1, YLR180W, P10659); Adenylyl-sulfate kinase (MET14, YKL001C, Q02196); Cystathionine beta-synthase (CYS4, YGR155W, P32582); Gamma-glutamyltransferase (ECM38, YLR299W, Q05902); Thioredoxin reductase 1 (TRR1, YDR353W, P29509); Thioredoxin reductase 2, mitochondrial (TRR2, YHR106W, P38816); S-adenosylmethionine synthase 2 (SAM2, YDR502C, P19358)

Metabolites
Glyoxylic acid; Acetic acid; 2-Ketobutyric acid; Tetrahydropteroyltri-L-glutamate; Ammonia; Adenosine monophosphate; Adenosine triphosphate; L-Alanine; Pyruvic acid; Pyrophosphate; 5-Methyltetrahydropteroyltri-L-glutamate; Succinic acid; NADPH; NADP; 5-Methyltetrahydropteroyltri-L-glutamic acid; hydron; water; O-Succinyl-L-homoserine; Selenocysteine; Selenomethionine; Se-Methylselenocysteine; Selenohomocysteine; Selenocystathionine; Acetylhomoserine; methylselenol; Methylselenic acid

Pathway: Selenocompound metabolism (PW002472)